Peptidoglycan recognition protein 1 (gene PGLYRP1, UniProt O75594, HMDBP02049); also called PGRP-S, Peptidoglycan recognition protein short

Organism: Homo sapiens
Type: enzyme
Location: Secreted; Cytoplasmic granule
General function: Involved in N-acetylmuramoyl-L-alanine amidase activity
Specific function: Pattern receptor that binds to murein peptidoglycans (PGN) of Gram-positive bacteria. Has bactericidal activity towards Gram-positive bacteria. May kill Gram-positive bacteria by interfering with peptidoglycan biosynthesis. Binds also to Gram-negative bacteria, and has bacteriostatic activity towards Gram-negative bacteria. Plays a role in innate immunity.
Domains: Amidase_2 (PF01510)

Reactions
reaction R04112 (experimental data)

Associated metabolites
L-Alanine; Water; N-Acetylmuramoyl-Ala; N-Acetylmuramate

Gene Ontology
Biological process: innate immune response; defense response to Gram-positive bacterium; detection of bacterium; growth of symbiont in host; negative regulation of interferon-gamma production; negative regulation of natural killer cell differentiation involved in immune response; peptidoglycan catabolic process; regulation of circadian sleep/wake cycle, sleep
Cellular component: extracellular region
Function: hydrolase activity, acting on carbon-nitrogen (but not peptide) bonds, in linear amides; n-acetylmuramoyl-l-alanine amidase activity; hydrolase activity, acting on carbon-nitrogen (but not peptide) bonds; hydrolase activity; catalytic activity; binding; protein binding
Molecular function: zinc ion binding; bacterial cell surface binding; N-acetylmuramoyl-L-alanine amidase activity; peptidoglycan binding; peptidoglycan receptor activity
Process: metabolic process; primary metabolic process; carbohydrate metabolic process; peptidoglycan catabolic process; polysaccharide metabolic process; aminoglycan metabolic process; glycosaminoglycan metabolic process; peptidoglycan metabolic process

References
PMID 15489334, PMID 12975309, PMID 15057824, PMID 11461926, PMID 9707603, PMID 16354652, PMID 15769462